MNXR120304: reaction in the MetaNetX namespace

Reaction: Fusaridione A + H2O = fusaridione A (open ring)
Mass and charge balanced.
Compounds:
- Fusaridione A (MNXM148244; chebi:221932), C27H31NO4, charge 0, SMILES C/C=C(C)/C=C(C)/C=C/C=C(C)/C=C/C(=O)[C@@]1(C)C(=O)N[C@@H](CC2=CC=C(O)C=C2)C1=O
- H2O (WATER; mnx:WATER), H2O, charge 0, SMILES [H]O[H]
- fusaridione A (open ring) (MNXM149046; metacycM:CPD-17996), C27H33NO5, charge 0, SMILES C/C=C(C)/C=C(C)/C=C/C=C(C)/C=C/C(=O)C(C)C(=O)N[C@@H](CC1=CC=C(O)C=C1)C(=O)O

The same reaction in each source database:
- MetaCyc RXN-16700: fusaridione A + H2O => fusaridione A (open ring)
- ModelSEED rxn42843: H2O + fusaridione A = H+ + (2S)-3-(4-hydroxyphenyl)-2-[(4E,6E,8E,10E,12E)-2,6,10,12-tetramethyl-3-oxotetradeca-4,6,8,10,12-pentaenamido]propanoate
